# Lifastuzumab vedotin (USAN/INN)
KEGG drug D11238

Properties:
- Formula: C6504H10028N1744O2018S46. (C68H106N11O15)n
- Type: Antibody-drug conjugate

Efficacy:
- Antineoplastic

Targets:
- SLC34A2
- TUBB

Pathways of the targets:
- Gap junction (hsa04540)
- Parathyroid hormone synthesis, secretion and action (hsa04928)
- Mineral absorption (hsa04978)

Classification:
- Target-based classification of drugs > Transporters > Solute carrier family > SLC34 > SLC34A2
- Target-based classification of drugs > Not elsewhere classified > Cellular process > Cytoskeleton > TUBB

Cross-references:
- CAS: 1401812-88-1
- PubChem: 384585216
